Gluconeogenesis in Kluyveromyces marxianus (Yeast) (Candida kefyr)

Class: Carbohydrate biosynthesis

Member: Triosephosphate isomerase, gene TPI1, UniProt Q70JN8, EC 5.3.1.1
  D-glyceraldehyde 3-phosphate = dihydroxyacetone phosphate [RHEA:18585]
